Organism: Homo sapiens

Regulation collected from pathway and interaction resources:
1. PRKACA (cAMP-dependent protein kinase catalytic subunit alpha) activates [this gene product] [PhosphoSite, SIGNOR, iPTMnet, phosphoELM; PMID 11749379, 22281395, 31519753, 20151718]
2. GSK3B (Glycogen synthase kinase-3 beta) acts on [this gene product] [PhosphoSite, iPTMnet; PMID 23277198, 23619294]
3. TTN (Titin) acts on [this gene product] [HPRD, PhosphoPoint; PMID 12202917, 8631348]
4. PDE4DIP (Myomegalin) activates [this gene product] [Lit-BM-17, SIGNOR; PMID 21569246]
5. PRKACB (cAMP-dependent protein kinase catalytic subunit beta) activates [this gene product] [SIGNOR, iPTMnet; PMID 20151718]
6. PRKACG (cAMP-dependent protein kinase catalytic subunit gamma) activates [this gene product] [SIGNOR, iPTMnet; PMID 20151718]
7. PRKCD (Protein kinase C delta type) activates [this gene product] [SIGNOR, iPTMnet; PMID 17075052]
8. PRKCE (Protein kinase C epsilon type) acts on [this gene product] [phosphoELM; PMID 17503784]
9. TNNI3K (Serine/threonine-protein kinase TNNI3K) acts on [this gene product] [HPRD, PhosphoPoint; PMID 12721663]
10. Signalling regulators without a cited paper, each activates [this gene product]: CDC42BPA, PPP1R12A, ROCK1, ROCK2 [Wang]
11. Signalling regulators without a cited paper, each acts on [this gene product]: PRKD1 [PhosphoSite, iPTMnet]; PRKX, PRKY [PhosphoSite, phosphoELM]
12. Phosphorylation at Ser133 by GSK3B [PhosphoSite]
13. Phosphorylation at Ser275 by PRKACA [KEA, PhosphoSite, SIGNOR, phosphoELM; PMID 11749379, 20151718]; PRKACB [SIGNOR; PMID 20151718]; PRKACG [SIGNOR; PMID 20151718]; PRKCD [SIGNOR; PMID 17075052]; PRKX [PhosphoSite, phosphoELM]; PRKY [PhosphoSite, phosphoELM]
14. Phosphorylation at Ser284 by PRKACA [KEA, PhosphoSite, SIGNOR, phosphoELM; PMID 11749379, 20151718]; PRKACB [SIGNOR; PMID 20151718]; PRKACG [SIGNOR; PMID 20151718]; PRKCD [SIGNOR; PMID 17075052]; PRKX [PhosphoSite, phosphoELM]; PRKY [PhosphoSite, phosphoELM]
15. Phosphorylation at Ser304 by PRKACA [KEA, PhosphoSite, SIGNOR; PMID 11749379, 20151718]; PRKACB [SIGNOR; PMID 20151718]; PRKACG [SIGNOR; PMID 20151718]; PRKCD [SIGNOR; PMID 17075052]; PRKD1 [PhosphoSite]; GSK3B [PhosphoSite]
16. Phosphorylation at Ser311 by PRKACB [SIGNOR; PMID 20151718]; PRKACA [PhosphoSite, SIGNOR, phosphoELM; PMID 20151718]; PRKACG [SIGNOR; PMID 20151718]; PRKX [PhosphoSite, phosphoELM]; PRKY [PhosphoSite, phosphoELM]
17. Binding partners, no direction known: [this gene product] [HINT, HPRD, Lit-BM-17; PMID 12386147, 18201573]; MYH6 [KEGG, Wang]; MYH7 [HINT, Wang; PMID 23980194, 30623132, 37914935]; TRIM63 [BioGRID, HINT, Lit-BM-17, SPIKE; PMID 19850579, 18157088]

Intercellular roles and location: intracellular, receptor

Target: MYBPC3
Identifier: Q14896
Protein name: Myosin-binding protein C, cardiac-type